Curated chemical-gene interactions, Comparative Toxicogenomics Database (part 11 of 15)
Organism: Homo sapiens

- [[the compound co-treated with 1-Butanol] results in increased abundance of [Particulate Matter co-treated with Polycyclic Aromatic Hydrocarbons]] which results in increased expression of PRKCSH mRNA (PMID 29432896)
- [[the compound co-treated with 1-Butanol] results in increased abundance of [Particulate Matter co-treated with Polycyclic Aromatic Hydrocarbons]] which results in decreased expression of PROSER2 mRNA (PMID 29432896)
- [[the compound co-treated with 1-Butanol] results in increased abundance of [Particulate Matter co-treated with Polycyclic Aromatic Hydrocarbons]] which results in decreased expression of PRPS1 mRNA (PMID 29432896)
- [[the compound co-treated with 1-Butanol] results in increased abundance of [Particulate Matter co-treated with Polycyclic Aromatic Hydrocarbons]] which results in decreased expression of PRR5L mRNA (PMID 29432896)
- [[the compound co-treated with 1-Butanol] results in increased abundance of [Particulate Matter co-treated with Polycyclic Aromatic Hydrocarbons]] which results in increased expression of PRR7 mRNA (PMID 29432896)
- [[the compound co-treated with Ethanol] results in increased abundance of [Particulate Matter co-treated with Polycyclic Aromatic Hydrocarbons]] which results in decreased expression of PRRC2C mRNA (PMID 29432896)
- [[the compound co-treated with 1-Butanol] results in increased abundance of [Particulate Matter co-treated with Polycyclic Aromatic Hydrocarbons]] which results in decreased expression of PRSS23 mRNA (PMID 29432896)
- [[the compound co-treated with Ethanol] results in increased abundance of [Particulate Matter co-treated with Polycyclic Aromatic Hydrocarbons]] which results in decreased expression of PRSS23 mRNA (PMID 29432896)
- [the compound results in increased abundance of [Particulate Matter co-treated with Polycyclic Aromatic Hydrocarbons]] which results in decreased expression of PRSS23 mRNA (PMID 29432896)
- [[the compound co-treated with 1-Butanol] results in increased abundance of [Particulate Matter co-treated with Polycyclic Aromatic Hydrocarbons]] which results in increased expression of PSAT1 mRNA (PMID 29432896)
- [[the compound co-treated with Ethanol] results in increased abundance of [Particulate Matter co-treated with Polycyclic Aromatic Hydrocarbons]] which results in increased expression of PSAT1 mRNA (PMID 29432896)
- [the compound results in increased abundance of [Particulate Matter co-treated with Polycyclic Aromatic Hydrocarbons]] which results in increased expression of PSAT1 mRNA (PMID 29432896)
- [[the compound co-treated with 1-Butanol] results in increased abundance of [Particulate Matter co-treated with Polycyclic Aromatic Hydrocarbons]] which results in increased expression of PSAT1P3 mRNA (PMID 29432896)
- [[the compound co-treated with isobutyl alcohol] results in increased abundance of [Particulate Matter co-treated with Polycyclic Aromatic Hydrocarbons]] which results in decreased expression of PSMB10 mRNA (PMID 29432896)
- [[the compound co-treated with isobutyl alcohol] results in increased abundance of [Particulate Matter co-treated with Polycyclic Aromatic Hydrocarbons]] which results in decreased expression of PSMB6 mRNA (PMID 29432896)
- [the compound results in increased abundance of [Particulate Matter co-treated with Polycyclic Aromatic Hydrocarbons]] which results in increased expression of PSMD12 mRNA (PMID 29432896)
- [[the compound co-treated with isobutyl alcohol] results in increased abundance of [Particulate Matter co-treated with Polycyclic Aromatic Hydrocarbons]] which results in decreased expression of PSMG4 mRNA (PMID 29432896)
- [[the compound co-treated with 1-Butanol] results in increased abundance of [Particulate Matter co-treated with Polycyclic Aromatic Hydrocarbons]] which results in increased expression of PSPH mRNA (PMID 29432896)
- [the compound results in increased abundance of [Particulate Matter co-treated with Polycyclic Aromatic Hydrocarbons]] which results in increased expression of PSPH mRNA (PMID 29432896)
- [[the compound co-treated with 1-Butanol] results in increased abundance of [Particulate Matter co-treated with Polycyclic Aromatic Hydrocarbons]] which results in decreased expression of PSRC1 mRNA (PMID 29432896)
- [[the compound co-treated with isobutyl alcohol] results in increased abundance of [Particulate Matter co-treated with Polycyclic Aromatic Hydrocarbons]] which results in increased expression of PSTPIP2 mRNA (PMID 29432896)
- [[the compound co-treated with 1-Butanol] results in increased abundance of [Particulate Matter co-treated with Polycyclic Aromatic Hydrocarbons]] which results in increased expression of PTGES mRNA (PMID 29432896)
- [[the compound co-treated with Ethanol] results in increased abundance of [Particulate Matter co-treated with Polycyclic Aromatic Hydrocarbons]] which results in increased expression of PTGES mRNA (PMID 29432896)
- [[the compound co-treated with isobutyl alcohol] results in increased abundance of [Particulate Matter co-treated with Polycyclic Aromatic Hydrocarbons]] which results in increased expression of PTGES mRNA (PMID 29432896)
- [the compound results in increased abundance of [Particulate Matter co-treated with Polycyclic Aromatic Hydrocarbons]] which results in increased expression of PTGES mRNA (PMID 29432896)
- [[the compound co-treated with 1-Butanol] results in increased abundance of [Particulate Matter co-treated with Polycyclic Aromatic Hydrocarbons]] which results in decreased expression of PTGR2 mRNA (PMID 29432896)
- [the compound results in increased abundance of [Particulate Matter co-treated with Polycyclic Aromatic Hydrocarbons]] which results in decreased expression of PTGR2 mRNA (PMID 29432896)
- [[the compound co-treated with 1-Butanol] results in increased abundance of [Particulate Matter co-treated with Polycyclic Aromatic Hydrocarbons]] which results in increased expression of PTHLH mRNA (PMID 29432896)
- [[the compound co-treated with Ethanol] results in increased abundance of [Particulate Matter co-treated with Polycyclic Aromatic Hydrocarbons]] which results in increased expression of PTHLH mRNA (PMID 29432896)
- [the compound results in increased abundance of [Particulate Matter co-treated with Polycyclic Aromatic Hydrocarbons]] which results in increased expression of PTHLH mRNA (PMID 29432896)
- [[the compound co-treated with Ethanol] results in increased abundance of [Particulate Matter co-treated with Polycyclic Aromatic Hydrocarbons]] which results in decreased expression of PTK2 mRNA (PMID 29432896)
- [the compound results in increased abundance of [Particulate Matter co-treated with Polycyclic Aromatic Hydrocarbons]] which results in decreased expression of PTK2 mRNA (PMID 29432896)
- [[the compound co-treated with 1-Butanol] results in increased abundance of [Particulate Matter co-treated with Polycyclic Aromatic Hydrocarbons]] which results in increased expression of PTMS mRNA (PMID 29432896)
- [[the compound co-treated with 1-Butanol] results in increased abundance of [Particulate Matter co-treated with Polycyclic Aromatic Hydrocarbons]] which results in increased expression of PTPRE mRNA (PMID 29432896)
- [[the compound co-treated with isobutyl alcohol] results in increased abundance of [Particulate Matter co-treated with Polycyclic Aromatic Hydrocarbons]] which results in increased expression of PTPRE mRNA (PMID 29432896)
- [the compound results in increased abundance of [Particulate Matter co-treated with Polycyclic Aromatic Hydrocarbons]] which results in increased expression of PTPRE mRNA (PMID 29432896)
- [[the compound co-treated with isobutyl alcohol] results in increased abundance of [Particulate Matter co-treated with Polycyclic Aromatic Hydrocarbons]] which results in decreased expression of PTTG1 mRNA (PMID 29432896)
- [[the compound co-treated with 1-Butanol] results in increased abundance of [Particulate Matter co-treated with Polycyclic Aromatic Hydrocarbons]] which results in increased expression of PXDC1 mRNA (PMID 29432896)
- [[the compound co-treated with 1-Butanol] results in increased abundance of [Particulate Matter co-treated with Polycyclic Aromatic Hydrocarbons]] which results in increased expression of PYCARD mRNA (PMID 29432896)
- [[the compound co-treated with Ethanol] results in increased abundance of [Particulate Matter co-treated with Polycyclic Aromatic Hydrocarbons]] which results in increased expression of PYCARD mRNA (PMID 29432896)
- [[the compound co-treated with isobutyl alcohol] results in increased abundance of [Particulate Matter co-treated with Polycyclic Aromatic Hydrocarbons]] which results in increased expression of PYCARD mRNA (PMID 29432896)
- [the compound results in increased abundance of [Particulate Matter co-treated with Polycyclic Aromatic Hydrocarbons]] which results in increased expression of QRFPR mRNA (PMID 29432896)
- [[the compound co-treated with isobutyl alcohol] results in increased abundance of [Particulate Matter co-treated with Polycyclic Aromatic Hydrocarbons]] which results in decreased expression of QRICH1 mRNA (PMID 29432896)
- [[the compound co-treated with 1-Butanol] results in increased abundance of [Particulate Matter co-treated with Polycyclic Aromatic Hydrocarbons]] which results in increased expression of QSOX2 mRNA (PMID 29432896)
- [[the compound co-treated with 1-Butanol] results in increased abundance of [Particulate Matter co-treated with Polycyclic Aromatic Hydrocarbons]] which results in increased expression of R3HDM4 mRNA (PMID 29432896)
- [[the compound co-treated with Ethanol] results in increased abundance of [Particulate Matter co-treated with Polycyclic Aromatic Hydrocarbons]] which results in decreased expression of RAB11FIP1 mRNA (PMID 29432896)
- [the compound results in increased abundance of [Particulate Matter co-treated with Polycyclic Aromatic Hydrocarbons]] which results in decreased expression of RAB11FIP1 mRNA (PMID 29432896)
- [[the compound co-treated with 1-Butanol] results in increased abundance of [Particulate Matter co-treated with Polycyclic Aromatic Hydrocarbons]] which results in increased expression of RAB25 mRNA (PMID 29432896)
- [[the compound co-treated with Ethanol] results in increased abundance of [Particulate Matter co-treated with Polycyclic Aromatic Hydrocarbons]] which results in increased expression of RAB25 mRNA (PMID 29432896)
- [[the compound co-treated with isobutyl alcohol] results in increased abundance of [Particulate Matter co-treated with Polycyclic Aromatic Hydrocarbons]] which results in increased expression of RAB25 mRNA (PMID 29432896)
- [the compound results in increased abundance of [Particulate Matter co-treated with Polycyclic Aromatic Hydrocarbons]] which results in increased expression of RAB25 mRNA (PMID 29432896)
- [[the compound co-treated with 1-Butanol] results in increased abundance of [Particulate Matter co-treated with Polycyclic Aromatic Hydrocarbons]] which results in increased expression of RAB38 mRNA (PMID 29432896)
- [[the compound co-treated with isobutyl alcohol] results in increased abundance of [Particulate Matter co-treated with Polycyclic Aromatic Hydrocarbons]] which results in increased expression of RAB38 mRNA (PMID 29432896)
- [the compound results in increased abundance of [Particulate Matter co-treated with Polycyclic Aromatic Hydrocarbons]] which results in increased expression of RAB38 mRNA (PMID 29432896)
- [[the compound co-treated with 1-Butanol] results in increased abundance of [Particulate Matter co-treated with Polycyclic Aromatic Hydrocarbons]] which results in decreased expression of RAB40C mRNA (PMID 29432896)
- [[the compound co-treated with 1-Butanol] results in increased abundance of [Particulate Matter co-treated with Polycyclic Aromatic Hydrocarbons]] which results in increased expression of RAB5C mRNA (PMID 29432896)
- [[the compound co-treated with isobutyl alcohol] results in increased abundance of [Particulate Matter co-treated with Polycyclic Aromatic Hydrocarbons]] which results in decreased expression of RAB8A mRNA (PMID 29432896)
- [the compound results in increased abundance of [Particulate Matter co-treated with Polycyclic Aromatic Hydrocarbons]] which results in increased expression of RABL6 mRNA (PMID 29432896)
- [[the compound co-treated with 1-Butanol] results in increased abundance of [Particulate Matter co-treated with Polycyclic Aromatic Hydrocarbons]] which results in increased expression of RAC2 mRNA (PMID 29432896)
- [[the compound co-treated with isobutyl alcohol] results in increased abundance of [Particulate Matter co-treated with Polycyclic Aromatic Hydrocarbons]] which results in increased expression of RAD23B mRNA (PMID 29432896)
- [[the compound co-treated with Ethanol] results in increased abundance of [Particulate Matter co-treated with Polycyclic Aromatic Hydrocarbons]] which results in decreased expression of RAD51C mRNA (PMID 29432896)
- [[the compound co-treated with 1-Butanol] results in increased abundance of [Particulate Matter co-treated with Polycyclic Aromatic Hydrocarbons]] which results in increased expression of RAI1 mRNA (PMID 29432896)
- [the compound results in increased abundance of [Particulate Matter co-treated with Polycyclic Aromatic Hydrocarbons]] which results in increased expression of RAI1 mRNA (PMID 29432896)
- [[the compound co-treated with Ethanol] results in increased abundance of [Particulate Matter co-treated with Polycyclic Aromatic Hydrocarbons]] which results in increased expression of RALY mRNA (PMID 29432896)
- [[the compound co-treated with 1-Butanol] results in increased abundance of [Particulate Matter co-treated with Polycyclic Aromatic Hydrocarbons]] which results in increased expression of RAP1GAP2 mRNA (PMID 29432896)
- [the compound results in increased abundance of [Particulate Matter co-treated with Polycyclic Aromatic Hydrocarbons]] which results in increased expression of RAP1GAP2 mRNA (PMID 29432896)
- [[the compound co-treated with 1-Butanol] results in increased abundance of [Particulate Matter co-treated with Polycyclic Aromatic Hydrocarbons]] which results in decreased expression of RAP2A mRNA (PMID 29432896)
- [[the compound co-treated with 1-Butanol] results in increased abundance of [Particulate Matter co-treated with Polycyclic Aromatic Hydrocarbons]] which results in increased expression of RASIP1 mRNA (PMID 29432896)
- [[the compound co-treated with Ethanol] results in increased abundance of [Particulate Matter co-treated with Polycyclic Aromatic Hydrocarbons]] which results in increased expression of RASIP1 mRNA (PMID 29432896)
- [[the compound co-treated with isobutyl alcohol] results in increased abundance of [Particulate Matter co-treated with Polycyclic Aromatic Hydrocarbons]] which results in increased expression of RASIP1 mRNA (PMID 29432896)
- [the compound results in increased abundance of [Particulate Matter co-treated with Polycyclic Aromatic Hydrocarbons]] which results in increased expression of RASIP1 mRNA (PMID 29432896)
- [[the compound co-treated with Ethanol] results in increased abundance of [Particulate Matter co-treated with Polycyclic Aromatic Hydrocarbons]] which results in decreased expression of RBBP8 mRNA (PMID 29432896)
- [[the compound co-treated with 1-Butanol] results in increased abundance of [Particulate Matter co-treated with Polycyclic Aromatic Hydrocarbons]] which results in increased expression of RBCK1 mRNA (PMID 29432896)
- [[the compound co-treated with isobutyl alcohol] results in increased abundance of [Particulate Matter co-treated with Polycyclic Aromatic Hydrocarbons]] which results in increased expression of RBCK1 mRNA (PMID 29432896)
- [[the compound co-treated with 1-Butanol] results in increased abundance of [Particulate Matter co-treated with Polycyclic Aromatic Hydrocarbons]] which results in decreased expression of RBIS mRNA (PMID 29432896)
- [[the compound co-treated with 1-Butanol] results in increased abundance of [Particulate Matter co-treated with Polycyclic Aromatic Hydrocarbons]] which results in decreased expression of RBM12 mRNA (PMID 29432896)
- [the compound results in increased abundance of [Particulate Matter co-treated with Polycyclic Aromatic Hydrocarbons]] which results in decreased expression of RBM14 mRNA (PMID 29432896)
- [[the compound co-treated with isobutyl alcohol] results in increased abundance of [Particulate Matter co-treated with Polycyclic Aromatic Hydrocarbons]] which results in decreased expression of RBM33 mRNA (PMID 29432896)
- [[the compound co-treated with 1-Butanol] results in increased abundance of [Particulate Matter co-treated with Polycyclic Aromatic Hydrocarbons]] which results in decreased expression of RBM4B mRNA (PMID 29432896)
- [[the compound co-treated with isobutyl alcohol] results in increased abundance of [Particulate Matter co-treated with Polycyclic Aromatic Hydrocarbons]] which results in decreased expression of RBM5 mRNA (PMID 29432896)
- [[the compound co-treated with isobutyl alcohol] results in increased abundance of [Particulate Matter co-treated with Polycyclic Aromatic Hydrocarbons]] which results in decreased expression of RBMS1 mRNA (PMID 29432896)
- [[the compound co-treated with Ethanol] results in increased abundance of [Particulate Matter co-treated with Polycyclic Aromatic Hydrocarbons]] which results in decreased expression of RCOR3 mRNA (PMID 29432896)
- [[the compound co-treated with Ethanol] results in increased abundance of [Particulate Matter co-treated with Polycyclic Aromatic Hydrocarbons]] which results in decreased expression of RECQL mRNA (PMID 29432896)
- [[the compound co-treated with isobutyl alcohol] results in increased abundance of [Particulate Matter co-treated with Polycyclic Aromatic Hydrocarbons]] which results in increased expression of RER1 mRNA (PMID 29432896)
- [[the compound co-treated with 1-Butanol] results in increased abundance of [Particulate Matter co-treated with Polycyclic Aromatic Hydrocarbons]] which results in increased expression of RERE mRNA (PMID 29432896)
- [the compound results in increased abundance of [Particulate Matter co-treated with Polycyclic Aromatic Hydrocarbons]] which results in increased expression of RERE mRNA (PMID 29432896)
- [[the compound co-treated with 1-Butanol] results in increased abundance of [Particulate Matter co-treated with Polycyclic Aromatic Hydrocarbons]] which results in decreased expression of REXO4 mRNA (PMID 29432896)
- [[the compound co-treated with Ethanol] results in increased abundance of [Particulate Matter co-treated with Polycyclic Aromatic Hydrocarbons]] which results in decreased expression of RFC4 mRNA (PMID 29432896)
- [[the compound co-treated with 1-Butanol] results in increased abundance of [Particulate Matter co-treated with Polycyclic Aromatic Hydrocarbons]] which results in increased expression of RFNG mRNA (PMID 29432896)
- [[the compound co-treated with 1-Butanol] results in increased abundance of [Particulate Matter co-treated with Polycyclic Aromatic Hydrocarbons]] which results in decreased expression of RFTN1 mRNA (PMID 29432896)
- [[the compound co-treated with 1-Butanol] results in increased abundance of [Particulate Matter co-treated with Polycyclic Aromatic Hydrocarbons]] which results in decreased expression of RFX7 mRNA (PMID 29432896)
- [[the compound co-treated with isobutyl alcohol] results in increased abundance of [Particulate Matter co-treated with Polycyclic Aromatic Hydrocarbons]] which results in decreased expression of RFXANK mRNA (PMID 29432896)
- [[the compound co-treated with 1-Butanol] results in increased abundance of [Particulate Matter co-treated with Polycyclic Aromatic Hydrocarbons]] which results in decreased expression of RGCC mRNA (PMID 29432896)
- [[the compound co-treated with Ethanol] results in increased abundance of [Particulate Matter co-treated with Polycyclic Aromatic Hydrocarbons]] which results in decreased expression of RGCC mRNA (PMID 29432896)
- [the compound results in increased abundance of [Particulate Matter co-treated with Polycyclic Aromatic Hydrocarbons]] which results in decreased expression of RGCC mRNA (PMID 29432896)
- [[the compound co-treated with isobutyl alcohol] results in increased abundance of [Particulate Matter co-treated with Polycyclic Aromatic Hydrocarbons]] which results in decreased expression of RGL1 mRNA (PMID 29432896)
- [the compound results in increased abundance of [Particulate Matter co-treated with Polycyclic Aromatic Hydrocarbons]] which results in decreased expression of RGL1 mRNA (PMID 29432896)
- [the compound results in increased abundance of [Particulate Matter co-treated with Polycyclic Aromatic Hydrocarbons]] which results in increased expression of RGS12 mRNA (PMID 29432896)
- [[the compound co-treated with isobutyl alcohol] results in increased abundance of [Particulate Matter co-treated with Polycyclic Aromatic Hydrocarbons]] which results in decreased expression of RGS17 mRNA (PMID 29432896)
- [[the compound co-treated with 1-Butanol] results in increased abundance of [Particulate Matter co-treated with Polycyclic Aromatic Hydrocarbons]] which results in increased expression of RGS20 mRNA (PMID 29432896)
- [[the compound co-treated with Ethanol] results in increased abundance of [Particulate Matter co-treated with Polycyclic Aromatic Hydrocarbons]] which results in increased expression of RGS20 mRNA (PMID 29432896)
- [[the compound co-treated with isobutyl alcohol] results in increased abundance of [Particulate Matter co-treated with Polycyclic Aromatic Hydrocarbons]] which results in increased expression of RGS20 mRNA (PMID 29432896)
- [[the compound co-treated with 1-Butanol] results in increased abundance of [Particulate Matter co-treated with Polycyclic Aromatic Hydrocarbons]] which results in increased expression of RGS4 mRNA (PMID 29432896)
- [[the compound co-treated with isobutyl alcohol] results in increased abundance of [Particulate Matter co-treated with Polycyclic Aromatic Hydrocarbons]] which results in increased expression of RHEB mRNA (PMID 29432896)
- [[the compound co-treated with 1-Butanol] results in increased abundance of [Particulate Matter co-treated with Polycyclic Aromatic Hydrocarbons]] which results in increased expression of RHOB mRNA (PMID 29432896)
- [[the compound co-treated with isobutyl alcohol] results in increased abundance of [Particulate Matter co-treated with Polycyclic Aromatic Hydrocarbons]] which results in increased expression of RHOB mRNA (PMID 29432896)
- [[the compound co-treated with 1-Butanol] results in increased abundance of [Particulate Matter co-treated with Polycyclic Aromatic Hydrocarbons]] which results in increased expression of RHOD mRNA (PMID 29432896)
- [[the compound co-treated with Ethanol] results in increased abundance of [Particulate Matter co-treated with Polycyclic Aromatic Hydrocarbons]] which results in increased expression of RHOD mRNA (PMID 29432896)
- [[the compound co-treated with isobutyl alcohol] results in increased abundance of [Particulate Matter co-treated with Polycyclic Aromatic Hydrocarbons]] which results in decreased expression of RHOQ mRNA (PMID 29432896)
- [[the compound co-treated with isobutyl alcohol] results in increased abundance of [Particulate Matter co-treated with Polycyclic Aromatic Hydrocarbons]] which results in decreased expression of RNASET2 mRNA (PMID 29432896)
- [[the compound co-treated with 1-Butanol] results in increased abundance of [Particulate Matter co-treated with Polycyclic Aromatic Hydrocarbons]] which results in decreased expression of RND3 mRNA (PMID 29432896)
- [[the compound co-treated with 1-Butanol] results in increased abundance of [Particulate Matter co-treated with Polycyclic Aromatic Hydrocarbons]] which results in decreased expression of RNF115 mRNA (PMID 29432896)
- [[the compound co-treated with 1-Butanol] results in increased abundance of [Particulate Matter co-treated with Polycyclic Aromatic Hydrocarbons]] which results in increased expression of RNF126 mRNA (PMID 29432896)
- [[the compound co-treated with Ethanol] results in increased abundance of [Particulate Matter co-treated with Polycyclic Aromatic Hydrocarbons]] which results in increased expression of RNF126 mRNA (PMID 29432896)
- [[the compound co-treated with isobutyl alcohol] results in increased abundance of [Particulate Matter co-treated with Polycyclic Aromatic Hydrocarbons]] which results in increased expression of RNF126 mRNA (PMID 29432896)
- [[the compound co-treated with 1-Butanol] results in increased abundance of [Particulate Matter co-treated with Polycyclic Aromatic Hydrocarbons]] which results in increased expression of RNF19B mRNA (PMID 29432896)
- [[the compound co-treated with isobutyl alcohol] results in increased abundance of [Particulate Matter co-treated with Polycyclic Aromatic Hydrocarbons]] which results in increased expression of RNF20 mRNA (PMID 29432896)
- [[the compound co-treated with 1-Butanol] results in increased abundance of [Particulate Matter co-treated with Polycyclic Aromatic Hydrocarbons]] which results in decreased expression of RNFT2 mRNA (PMID 29432896)
- [[the compound co-treated with Ethanol] results in increased abundance of [Particulate Matter co-treated with Polycyclic Aromatic Hydrocarbons]] which results in decreased expression of RNFT2 mRNA (PMID 29432896)
- [the compound results in increased abundance of [Particulate Matter co-treated with Polycyclic Aromatic Hydrocarbons]] which results in decreased expression of RNFT2 mRNA (PMID 29432896)
- [[the compound co-treated with 1-Butanol] results in increased abundance of [Particulate Matter co-treated with Polycyclic Aromatic Hydrocarbons]] which results in increased expression of RNH1 mRNA (PMID 29432896)
- [[the compound co-treated with isobutyl alcohol] results in increased abundance of [Particulate Matter co-treated with Polycyclic Aromatic Hydrocarbons]] which results in increased expression of RNH1 mRNA (PMID 29432896)
- [[the compound co-treated with isobutyl alcohol] results in increased abundance of [Particulate Matter co-treated with Polycyclic Aromatic Hydrocarbons]] which results in increased expression of RNU1-1 mRNA (PMID 29432896)
- [[the compound co-treated with isobutyl alcohol] results in increased abundance of [Particulate Matter co-treated with Polycyclic Aromatic Hydrocarbons]] which results in decreased expression of RNU6-1 mRNA (PMID 29432896)
- [[the compound co-treated with Ethanol] results in increased abundance of [Particulate Matter co-treated with Polycyclic Aromatic Hydrocarbons]] which results in decreased expression of RNU6-15P mRNA (PMID 29432896)
- [[the compound co-treated with isobutyl alcohol] results in increased abundance of [Particulate Matter co-treated with Polycyclic Aromatic Hydrocarbons]] which results in decreased expression of RNU6-15P mRNA (PMID 29432896)
- [the compound results in increased abundance of [Particulate Matter co-treated with Polycyclic Aromatic Hydrocarbons]] which results in decreased expression of RNU6-15P mRNA (PMID 29432896)
- [[the compound co-treated with Ethanol] results in increased abundance of [Particulate Matter co-treated with Polycyclic Aromatic Hydrocarbons]] which results in decreased expression of RNY1 mRNA (PMID 29432896)
- [[the compound co-treated with isobutyl alcohol] results in increased abundance of [Particulate Matter co-treated with Polycyclic Aromatic Hydrocarbons]] which results in decreased expression of RNY1 mRNA (PMID 29432896)
- [the compound results in increased abundance of [Particulate Matter co-treated with Polycyclic Aromatic Hydrocarbons]] which results in decreased expression of RNY1 mRNA (PMID 29432896)
- [[the compound co-treated with Ethanol] results in increased abundance of [Particulate Matter co-treated with Polycyclic Aromatic Hydrocarbons]] which results in increased expression of RPL10A mRNA (PMID 29432896)
- [[the compound co-treated with isobutyl alcohol] results in increased abundance of [Particulate Matter co-treated with Polycyclic Aromatic Hydrocarbons]] which results in increased expression of RPL10A mRNA (PMID 29432896)
- [[the compound co-treated with 1-Butanol] results in increased abundance of [Particulate Matter co-treated with Polycyclic Aromatic Hydrocarbons]] which results in increased expression of RPL10P9 mRNA (PMID 29432896)
- [[the compound co-treated with Ethanol] results in increased abundance of [Particulate Matter co-treated with Polycyclic Aromatic Hydrocarbons]] which results in increased expression of RPL10P9 mRNA (PMID 29432896)
- [[the compound co-treated with isobutyl alcohol] results in increased abundance of [Particulate Matter co-treated with Polycyclic Aromatic Hydrocarbons]] which results in increased expression of RPL10P9 mRNA (PMID 29432896)

Compound: Gasoline (MeSH D005742)
